Regulator: FOXL2
Type: protein
Organism: Homo sapiens
Identifier: P58012
Protein name: Forkhead box protein L2

Targets:
1. FOXL2 up-regulates Apoptosis (phenotype) (indirect). PMID 16153597
2. FOXL2 up-regulates Cell_death (phenotype) (indirect). PMID 16153597
3. FOXL2 increases the expression of SIRT1 by transcriptional regulation (indirect). PMID 19010791
4. FOXL2 represses the expression of CCND2 by transcriptional regulation (indirect). PMID 21862621
5. FOXL2 represses the expression of CYP11A1 by transcriptional regulation (indirect). PMID 21862621
6. FOXL2 represses the expression of CYP19A1 by transcriptional regulation (indirect). PMID 21862621
7. FOXL2 represses the expression of STAR by transcriptional regulation (indirect). PMID 21862621